Thermodynamics of the reactions of L-ribulose-phosphate 4-epimerase (EC 5.1.3.4), NIST TECRDB

L-ribulose 5-phosphate(aq) = D-xylulose 5-phosphate(aq)
  Horecker B.L.; Methods Enzymol.; 5 253 (1962). Method: radioactivity. Buffer: succinate (0.092 mol dm-3) + NaOH.
  - K' 1, T 310.15 K, pH 6, rating C
L-ribulose 5-phosphate(aq) = D-xylulose 5-phosphate(aq)
  Burma D.P.; Horecker B.L.; J. Biol. Chem.; 231 1053 (1958). Method: enzymatic assay. Buffer: Tris (0.042 mol dm-3).
  - K' 1.2, T 310.15 K, pH 7, rating B
L-ribulose 5-phosphate(aq) = D-xylulose 5-phosphate(aq)
  Burma D.P.; Horecker B.L.; Biochim. Biophys. Acta; 24 660 (1957). Method: enzymatic assay. Buffer: Tris (0.2 mol dm-3).
  - K' 1, T 308.15 K, pH 7, rating C
L-ribulose 5-phosphate(aq) = D-xylulose 5-phosphate(aq)
  Dickens F.; Williamson D.H.; Biochem. J.; 64 567 (1956). Method: chromatography and spectrophotometry. Buffer: glycylglycine (0.06 mol dm-3).
  - K' 1.2, T 310.15 K, pH 7.6, rating C
L-ribulose 5-phosphate(aq) = D-xylulose 5-phosphate(aq)
  Wolin M.J.; Simpson F.J.; Wood W.A.; J. Biol. Chem.; 232 559 (1958). Method: enzymatic assay. Buffer: glycylglycine (0.1 mol dm-3).
  - K' 1.86, T 297.15 K, pH 8.4, rating B